# polycomb protein SCMH1
KEGG ortholog K11461
Symbol: SCMH1

Pathways
  Polycomb repressive complex (map03083)

Functional classification
  KEGG Orthology (KO) > Brite Hierarchies > Protein families: genetic information processing > Chromosome and associated proteins
  Chromosome and associated proteins > Eukaryotic type > Histone modification proteins > Polycomb repressive complex (PRC) and associated proteins > Canonical PRC1 (PRC1.2/1.4) > PRC1.4 specific proteins

Genes in model organisms
  Homo sapiens (human): SCMH1
  Mus musculus (house mouse): Scmh1
  Drosophila melanogaster (fruit fly): Scm
  Rattus norvegicus (rat): Scmh1

References
  Peterson AJ et al. Requirement for sex comb on midleg protein interactions in Drosophila polycomb group repression. Genetics 167:1225-39 (2004) PMID:15280237
